MNXR103695: NADPH:Quinone Reductase

Reaction: H(+) (MNXM1) + 5,6-dihydroxyindole (MNXM730705) + NADPH (MNXM738702) = NADP(+) (MNXM5) + leukoaminochrome (MNXM741777)
Mass and charge balanced.

The same reaction in each source database:
- BiGG RE2526C (NADPH:Quinone Reductase): Nicotinamide adenine dinucleotide phosphate + Leukoaminochrome = H+ + Nicotinamide adenine dinucleotide phosphate - reduced + Dopaminochrome
- VMH RE2526C: h + Nicotinamide adenine dinucleotide phosphate - reduced + dopaminochrome => Nicotinamide adenine dinucleotide phosphate + leukoaminochrome
